YES1
Type: protein
Organism: Homo sapiens
Identifier: P07947
Protein name: Tyrosine-protein kinase Yes

Curated causal relations that act on it:
- AXL (Tyrosine-protein kinase receptor UFO) up-regulates the activity of YES1 by phosphorylation at Tyr426 (RLIEDNEyTARQGAK).
  Evidence (PMID 33941853; Homo sapiens, AGS cell): Here, we show that EphA2, YES1, and ANXA2 form a signal axis, in which YES1 activated by EphA2 phosphorylates ANXA2 at Tyr24 site, leading to ANXA2 activation and increased ANXA2 nuclear distribution in gastric cancer (GC) cells.
- EPHA2 (Ephrin type-A receptor 2) up-regulates the activity of YES1 by phosphorylation at Tyr426 (RLIEDNEyTARQGAK).
  Evidence (PMID 33941853; Homo sapiens, AGS cell): EphA2 interacts with YES1 and phosphorylates YES1 at Tyr426 site.
- IL6ST (Interleukin-6 receptor subunit beta) up-regulates the activity of YES1 by phosphorylation.
  Evidence (PMID 31296870; Homo sapiens, pancreatic cancer cell): Binding of LIF to the LIFR-gp130 receptor complex has been previously shown to activate YES and YAP/TAZ-TEAD -dependent transcription, which is required to maintain self-renewal in embryonic stem cells
- YES1 (Tyrosine-protein kinase Yes) up-regulates the activity of YES1 by phosphorylation at Tyr426 (RLIEDNEyTARQGAK).
  Evidence (PMID 9794236; Homo sapiens): Autophosphorylation of Src and Yes blocks their inactivation by Csk phosphorylation
- RPL10 (Large ribosomal subunit protein uL16) down-regulates YES1 by binding.
  Evidence (PMID 12138090; Homo sapiens): Several c-yes kinase activity assays indicated that the qm protein reduced c-yes kinase activity by 70%